Reaction class: C1y-C8y:*-*:C2x+O1a+O2x-C8x+O6a+O7x
KEGG reaction class RC00251 (atom-type changes at the reaction centre, the different atoms and the matched atoms)

Substrate-product pairs:
  2-Pyrone-4,6-dicarboxylate / 2-Hydroxy-2-hydropyrone-4,6-dicarboxylate

Reactions:
  2-Hydroxy-2-hydropyrone-4,6-dicarboxylate + NAD+ <=> 2-Pyrone-4,6-dicarboxylate + NADH + H+ (R04278)
  2-Hydroxy-2-hydropyrone-4,6-dicarboxylate + NADP+ <=> 2-Pyrone-4,6-dicarboxylate + NADPH + H+ (R04279)

Pathways:
  Benzoate degradation (rn00362)
  Metabolic pathways (rn01100)
  Microbial metabolism in diverse environments (rn01120)

Orthologs:
  2-hydroxy-4-carboxymuconate semialdehyde hemiacetal dehydrogenase [EC:1.1.1.312] (K10219)
